# hsa-miR-888-3p

Organism: Homo sapiens
Source: DIANA-TarBase

Experimentally supported targets (71):
ACBD3, ACO1, AHRR, AP3B1, ARFGEF2, ARPC4, ATM, CCDC71L, CCND1, CCT4, DAGLB, DOCK10, EIF3G, ENC1, EP400, EPRS1, ERBB2, FANCI, FERMT2, GABARAP, GLOD4, GLRX5, GRINA, H6PD, HADHA,
HMGA2, HNRNPL, IPO9, KAT6A, LPAR1, MAP1B, MCM2, MED13L, MFN2, MMP14, MPRIP, MRGBP, NCOA3, OGA, OSMR, PANK3, PGRMC2, PLEKHA1, PRRC1, PRRX1, REST, RNF38, SLC25A5, SLC2A3, SMARCC1,
SNAPC3, STAC, STC2, STK24, STRN, STX12, SYNE1, TOP2B, TRIP12, UBE3C, UHMK1, USP10, USP33, USP42, USP9X, YWHAG, ZBED4, ZFHX3, ZFP36L1, ZNF292, ZNF639
